2-hydroxybiphenyl 3-monooxygenase
Rhea reaction RHEA:63512

Enzyme classification: EC 1.14.13.44, 2-hydroxybiphenyl 3-monooxygenase
Equation: biphenyl-2,2'-diol + NADH + O2 + H(+) = biphenyl-2,2',3-triol + NAD(+) + H2O
Participants:
- biphenyl-2,2'-diol: CHEBI:28970; formula C12H10O2, charge 0; SMILES Oc1ccccc1-c1ccccc1O
- NADH [NADH(2−)]: CHEBI:57945; formula C21H27N7O14P2, charge -2; SMILES NC(=O)C1=CN([C@@H]2O[C@H](COP(=O)([O-])OP(=O)([O-])OC[C@H]3O[C@@H](n4cnc5c(N)ncnc54)[C@H](O)[C@@H]3O)[C@@H](O)[C@H]2O)C=CC1
- O2 [dioxygen]: CHEBI:15379; formula O2, charge 0; SMILES O=O
- H(+) [hydron]: CHEBI:15378; formula H, charge 1; SMILES [H+]
- biphenyl-2,2',3-triol: CHEBI:28517; formula C12H10O3, charge 0; SMILES Oc1ccccc1-c1cccc(O)c1O
- NAD(+) [NAD(1−)]: CHEBI:57540; formula C21H26N7O14P2, charge -1; SMILES NC(=O)c1ccc[n+]([C@@H]2O[C@H](COP(=O)([O-])OP(=O)([O-])OC[C@H]3O[C@@H](n4cnc5c(N)ncnc54)[C@H](O)[C@@H]3O)[C@@H](O)[C@H]2O)c1
- H2O [water]: CHEBI:15377; formula H2O, charge 0; SMILES O
Reaction SMILES (left to right): OC1=CC=CC=C1C1=CC=CC=C1O.NC(=O)C1=CN([C@@H]2O[C@H](COP(=O)([O-])OP(=O)([O-])OC[C@H]3O[C@@H](N4C=NC5=C4N=CN=C5N)[C@H](O)[C@@H]3O)[C@@H](O)[C@H]2O)C=CC1.O=O.[H+]>>OC1=CC=CC=C1C1=CC=CC(O)=C1O.NC(=O)C1=CC=C[N+]([C@@H]2O[C@H](COP(=O)([O-])OP(=O)([O-])OC[C@H]3O[C@@H](N4C=NC5=C4N=CN=C5N)[C@H](O)[C@@H]3O)[C@@H](O)[C@H]2O)=C1.[H]O[H]
Status: approved, chemically balanced.
Gene Ontology function: GO:0047544 2-hydroxybiphenyl 3-monooxygenase (NADH) activity
Cross-references: MetaCyc RXN-13150

Literature: PMID:8449871, PMID:3214154
